EC 2.8.3.11: citramalate CoA-transferase (BRENDA)
KEGG pathways: C5-Branched dibasic acid metabolism

Protein:
- Achromobacter xylosoxidans, Achromobacter xylosoxidans IL142 [He 2000]
- alpha-subunit of the citramalate enzyme complex; Clostridium tetanomorphum [Dimroth 1977]

Natural substrates and products:
- acetyl-[acyl-carrier protein] + citramalate -> citramalyl-[acyl-carrier protein] + acetate (biological significant reaction, alpha-subunit of citramalate lyase enzyme complex); Clostridium tetanomorphum [Dimroth 1977]
- succinate + (S)-(+)-citramalyl-CoA <=> succinyl-CoA + citramalate (99.9% enantiomeric purity); Achromobacter xylosoxidans, Achromobacter xylosoxidans IL142 [He 2000]

Substrates and products:
- also catalyses citramalate dependent exchange reaction between acetate and acetyl-CoA; Clostridium tetanomorphum [Dimroth 1977]
- no substrate: citrate; Clostridium tetanomorphum [Dimroth 1977]
- acetyl-[acyl-carrier protein] + citramalate -> citramalyl-[acyl-carrier protein] + acetate (substrate is the acetylated acyl carrier protein of citrate lyase or citramalate lyase enzyme complex); Clostridium tetanomorphum [Dimroth 1977]
- acetyl-CoA + citramalate <=> acetate + (3S)-citramalyl-CoA (alpha-subunit of the citramalate enzyme complex); Clostridium tetanomorphum [Dimroth 1977]
- succinate + (3S)-citramalyl-CoA <=> succinyl-CoA + citramalate (99.9% enantiomeric purity); Achromobacter xylosoxidans, Achromobacter xylosoxidans IL142 [He 2000]

Activators (+):
- ATP (activity is enhanced in presence of CoA and succinate); Achromobacter xylosoxidans [He 2000]
- CoA (activity is enhanced in presence of ATP and succinate); Achromobacter xylosoxidans [He 2000]
- succinate (activity is enhanced in presence of CoA and ATP); Achromobacter xylosoxidans [He 2000]

pH optimum:
- 7.8 (assay at); Achromobacter xylosoxidans [He 2000]
- 8 (assay at); Clostridium tetanomorphum [Dimroth 1977]

Temperature optimum:
- 25 °C (assay at); Clostridium tetanomorphum [Dimroth 1977]
- 35 °C (assay at); Achromobacter xylosoxidans [He 2000]

Renaturation:
- reconstitution of the enzyme complex at pH 8.0, 25°C; Clostridium tetanomorphum [Dimroth 1977]

Application:
- biotechnology (production process of enantiomeric pure (S)-(+)-citramalic acid from itaconic acid); Achromobacter xylosoxidans [He 2000]

Names used:
- citramalyl-CoA transferase; Achromobacter xylosoxidans [He 2000]

References:
[Dimroth 1977] Dimroth, P.; Buckel, W.; Loyal, R.; Eggerer, H. Isolation and function of the subunits of citramalate lyase and formation of hybrids with the subunits of citrate lyase (1977), Eur. J. Biochem., 80, 469-477.
[He 2000] He, B.F.; Ozawa, T.; Nakajima-Kambe, T.; Nakahara, T. Efficient conversion of itaconic acid to (S)-(+)-citramalic acid by Alcaligenes xylosoxydans IL 142 (2000), J. Biosci. Bioeng., 89, 388-391.